PICALM
Organism: Homo sapiens
Identifier: Q13492
Protein name: Phosphatidylinositol-binding clathrin assembly protein

Regulation collected from pathway and interaction resources:
- PIMREG (Protein PIMREG) inhibits PICALM [SIGNOR; PMID 16491119]
- Signalling regulators without a cited paper, each activates PICALM: PPP2CA, PPP2R1A, PPP3CA, PPP3CB, PPP3CC [Wang]
- FOXP3 (Forkhead box protein P3) regulates transcription of PICALM [HTRIdb; PMID 20554955]
- YY1 (Transcriptional repressor protein YY1) induces transcription of PICALM [ORegAnno, DoRothEA confidence D; PMID 22951020]
- hsa-miR-1265 targets the mRNA of PICALM [miRTarBase; PMID 31648990]
- hsa-miR-155* targets the mRNA of PICALM [miRTarBase; PMID 31853228]
- Binding partners, no direction known: AP2A1 [HPRD, Wang; PMID 10436022]; EPS15 [HINT, LMPID; PMID 26496610, 35044719, 12807910]

Intercellular roles and location: intracellular, plasma membrane
NetPath pathways: Thymic stromal lymphopoietin (TSLP)